An enzyme class
Reactions measured:
- 2-Oxoglutarate + L-3-Amino-isobutanoate <-> L-Glutamate + (S)-Methylmalonate semialdehyde

EC 2.6.1.22, (S)-3-amino-2-methylpropionate transaminase (SABIO-RK enzyme)
Other names: (S)-3-amino-2-methylpropanoate:2-oxoglutarate aminotransferase; L-3-aminoisobutyrate transaminase; beta-aminobutyric transaminase; L-3-aminoisobutyric aminotransferase; beta-aminoisobutyrate-alpha-ketoglutarate transaminase
Class: Transferases > Transferring nitrogenous groups > Transaminases (aminotransferases)